CDK5RAP1 (CDK5 regulatory subunit associated protein 1)
Signalling relations curated in SPIKE. Organism: Homo sapiens.

Interacts with: EXOSC5 (IP) [PMID 15231747, 16189514]; EXOSC3 (IP) [PMID 15231747, 16189514]